H1-10 (H1 histone family, member X)
Signalling relations curated in SPIKE. Organism: Homo sapiens.

Interacts with: TOP1 (Y2H) [PMID 17145710]